Capecitabine
Rattus norvegicus, Comparative Toxicogenomics Database, MeSH D000069287

Capecitabine results in increased expression of protein:
- Alpl, Got1, Gpt (PMID 38179616)

Capecitabine results in decreased activity of protein:
- Cat, Gpx1, Sod1 (PMID 29117755)

Interactions in context:
- Melatonin inhibits the reaction [Capecitabine results in increased expression of ALPL protein] (PMID 38179616)
- Melatonin inhibits the reaction [Capecitabine results in increased expression of GOT1 protein] (PMID 38179616)
- Melatonin inhibits the reaction [Capecitabine results in increased expression of GPT protein] (PMID 38179616)

Effects on cell and tissue processes:
- Capecitabine results in decreased antioxidant activity, in Liver, Kidney (PMID 38179616)
- Melatonin inhibits the reaction [Capecitabine results in decreased antioxidant activity], in Liver, Kidney (PMID 38179616)
- Capecitabine results in decreased cell redox homeostasis, in Intestine, Small (PMID 29117755)
- Capecitabine results in increased hydrogen peroxide biosynthetic process, in Intestine, Small (PMID 29117755)
- Capecitabine results in increased lipid catabolic process, in Intestine, Small (PMID 29117755)
- Capecitabine results in increased negative regulation of glutathione peroxidase activity, in Liver, Kidney (PMID 38179616)
- Melatonin inhibits the reaction [Capecitabine results in increased negative regulation of glutathione peroxidase activity], in Liver, Kidney (PMID 38179616)
- Capecitabine results in increased positive regulation of lipid catabolic process, in Liver, Kidney (PMID 38179616)
- Melatonin inhibits the reaction [Capecitabine results in increased positive regulation of lipid catabolic process], in Liver, Kidney (PMID 38179616)
- Capecitabine results in increased positive regulation of nitric oxide biosynthetic process, in Liver, Kidney (PMID 38179616)
- Melatonin inhibits the reaction [Capecitabine results in increased positive regulation of nitric oxide biosynthetic process], in Liver, Kidney (PMID 38179616)
- Capecitabine results in increased positive regulation of peroxidase activity, in Liver, Kidney (PMID 38179616)
- Melatonin inhibits the reaction [Capecitabine results in increased positive regulation of peroxidase activity], in Liver, Kidney (PMID 38179616)
